Gene cluster studied by experiment.
Organism: Bacteroides fragilis
Genome: NC_006347.1, 1674655-1690799
Loci: BF1430-BF1445
Evidence: sequence homology analysis, microscopy
PMID: 20829291

Genes in order:

BF_RS06720, 1-1209 (+)
BF_RS06725, 1221-2363 (+)
BF_RS06730, 2369-2590 (+)
BF_RS06735, 2592-3809 (+)
BF_RS06740, 3806-4528 (+)
BF_RS06745, 4531-5172 (+)
BF_RS06750, 5187-6236 (+)
BF_RS06755, 6252-7430 (+)
BF_RS06760, 7741-8925 (+)
BF_RS06765, 8912-10168 (+)
BF_RS06770, 10175-11212 (+)
BF_RS06775, 11223-12479 (+)
BF_RS06780, 12487-13458 (+): CAZyme, GT2 + GT2_Glycos_transf_2
BF_RS06785, 13468-14274 (+): CAZyme, GT2 + GT2_Glycos_transf_2
BF_RS06790, 14303-15526 (+)
BF_RS06795, 15558-16145 (+): transporter, TC 9.B.18.1.2

Together, these records describe capsule polysaccharide biosynthesis locus of Bacteroides fragilis (PUL0513).